Type: protein
Organism: Homo sapiens

Targets:
- [this protein] up-regulates the quantity of D-threo-isocitrate(3-) (small molecule) by chemical modification. PMID 24068518
- [this protein] down-regulates the quantity of citrate(3-) (small molecule) by chemical modification. PMID 24068518

Regulator: ACO2
Identifier: Q99798
Protein name: Aconitate hydratase, mitochondrial